Cofactor and Prosthetic Group Biosynthesis in Shigella flexneri 2002017 (part 2 of 2)
Subsystem of iSFxv_1172, a genome-scale metabolic model of Shigella flexneri 2002017. It holds 216 reactions and 171 genes.

103. Sirohydrochlorin dehydrogenase (NAD), EC 1.3.1.76
   Dihydrosirohydrochlorin + NAD+ => H+ + NADH + Sirohydrochlorin  (cytosol)
   Genes: cysG [SFxv_3698]

104. Sirohydrochlorin cobaltochelatase, EC 4.99.1.3
   Co2+ + Dihydrosirohydrochlorin => Cobalt-precorrin-2 + 2 H+  (cytosol)
   Genes: cysG [SFxv_3698]

105. Uroporphyrinogen decarboxylase (uroporphyrinogen III), EC 4.1.1.37
   4 H+ + Uroporphyrinogen III => 4 CO2 + Coproporphyrinogen III  (cytosol)

106. Coproporphyrinogen oxidase (O2 required), EC 1.3.3.3
   Coproporphyrinogen III + 2 H+ + O2 => 2 CO2 + 2 H2O + Protoporphyrinogen IX  (cytosol)
   Genes: hemF [SFxv_2740]

107. Protoporphyrinogen oxidase (aerobic), EC 1.3.3.4
   1.5 O2 + Protoporphyrinogen IX => 3 H2O + Protoporphyrin  (cytosol)
   Genes: hemG [SFxv_4279]

108. Protoporphyrinogen oxidase (anaerobic), EC 1.3.3.4
   3 Fumarate + Protoporphyrinogen IX => Protoporphyrin + 3 Succinate  (cytosol)
   Genes: hemG [SFxv_4279]

109. Oxygen Independent coproporphyrinogen-III oxidase, EC 1.3.98.3, 1.3.99.22
   2 S-Adenosyl-L-methionine + Coproporphyrinogen III => 2 CO2 + 2 5'-Deoxyadenosine + 2 L-Methionine + Protoporphyrinogen IX  (cytosol)
   Genes: hemN [SFxv_4293]

110. O-Phospho-4-hydroxy-L-threonine:2-oxoglutarate aminotransferase, EC 2.6.1.52
   L-Glutamate + 2-Oxo-3-hydroxy-4-phosphobutanoate <=> 2-Oxoglutarate + O-Phospho-4-hydroxy-L-threonine  (cytosol)
   Genes: serC [SFxv_0977]

111. 2-succinyl-5-enolpyruvyl-6-hydroxy-3-cyclohexene-1-carboxylate synthase, EC 2.2.1.9
   2-Oxoglutarate + H+ + Isochorismate => 2-succinyl-5-enolpyruvyl-6-hydroxy-3-cyclohexene-1-carboxylate + CO2  (cytosol)
   Genes: menD [SFxv_2587]

112. 2-succinyl-6-hydroxy-2,4-cyclohexadiene 1-carboxylate synthase, EC 4.2.99.20
   2-succinyl-5-enolpyruvyl-6-hydroxy-3-cyclohexene-1-carboxylate => 2-Succinyl-6-hydroxy-2,4-cyclohexadiene-1-carboxylate + Pyruvate  (cytosol)
   Genes: yfbB [SFxv_2586]

113. O-succinylbenzoate-CoA synthase, EC 4.2.1.113
   2-Succinyl-6-hydroxy-2,4-cyclohexadiene-1-carboxylate => H2O + O-Succinylbenzoate  (cytosol)
   Genes: menC [SFxv_2584]

114. O-succinylbenzoate-CoA ligase, EC 6.2.1.26
   ATP + CoA + O-Succinylbenzoate => AMP + Diphosphate + O-Succinylbenzoyl-CoA  (cytosol)
   Genes: menE [SFxv_2583]

115. 1,4-dihydroxy-2-napthoyl-CoA synthase
   H+ + O-Succinylbenzoyl-CoA => 1,4-dihydroxy-2-napthoyl-CoA + H2O  (cytosol)
   Genes: menB [SFxv_2585]

116. 1,4-dihydroxy-2-napthoyl-CoA thioesterase
   1,4-dihydroxy-2-napthoyl-CoA + H2O => CoA + 1,4-Dihydroxy-2-naphthoate + H+  (cytosol)
   Genes: ybgC [SFxv_0617]

117. Naphthoate synthase, EC 4.1.3.36
   O-Succinylbenzoyl-CoA => CoA + 1,4-Dihydroxy-2-naphthoate  (cytosol)
   Genes: menB [SFxv_2585]

118. 4-Hydroxy-L-threonine synthase, EC 4.2.3.1
   H2O + O-Phospho-4-hydroxy-L-threonine => 4-Hydroxy-L-threonine + Phosphate  (cytosol)
   Genes: thrC [SFxv_0003]

119. 4-Hydroxy-L-threonine kinase, EC 2.7.1
   4-Hydroxy-L-threonine + ATP => ADP + H+ + O-Phospho-4-hydroxy-L-threonine  (cytosol)
   Genes: thrB [SFxv_0002]

120. Aspartate 1-decarboxylase, EC 4.1.1.15, 4.1.1.11
   L-Aspartate + H+ => Beta-Alanine + CO2  (cytosol)
   Genes: panD [SFxv_0135]

121. Pantothenate synthase, EC 6.3.2.1
   Beta-Alanine + ATP + (R)-Pantoate => AMP + H+ + (R)-Pantothenate + Diphosphate  (cytosol)
   Genes: panC [SFxv_0137]

122. Pantothenate kinase, EC 2.7.1.33
   ATP + (R)-Pantothenate => D-4'-Phosphopantothenate + ADP + H+  (cytosol)
   Genes: coaA [SFxv_4418]

123. Phosphopantothenate-cysteine ligase, EC 6.3.2.5
   D-4'-Phosphopantothenate + CTP + L-Cysteine => N-((R)-4-Phosphopantothenoyl)-L-cysteine + CMP + H+ + Diphosphate  (cytosol)
   Genes: dfp [SFxv_4007]

124. Phosphopantothenoylcysteine decarboxylase, EC 4.1.1.36
   N-((R)-4-Phosphopantothenoyl)-L-cysteine + H+ => CO2 + Pantetheine 4'-phosphate  (cytosol)
   Genes: dfp [SFxv_4007]

125. Pantetheine-phosphate adenylyltransferase, EC 2.7.7.3
   ATP + H+ + Pantetheine 4'-phosphate => Dephospho-CoA + Diphosphate  (cytosol)
   Genes: coaD [SFxv_4002]

126. Dephospho-CoA kinase, EC 2.7.1.24
   ATP + Dephospho-CoA => ADP + CoA + H+  (cytosol)
   Genes: coaE [SFxv_0105]

127. Triphosphoribosyl-dephospho-CoA synthase, EC 2.4.2.52
   ATP + Dephospho-CoA => 2'-(5''-triphosphoribosyl)-3'-dephospho-CoA + Adenine  (cytosol)
   Genes: citG [SFxv_0586]

128. Cobinamide adenyltransferase, EC 2.5.1.17
   ATP + Cobinamide + H+ <=> Adenosyl cobinamide + Inorganic triphosphate  (cytosol)
   Genes: btuR [SFxv_1443]

129. Adenosyl cobinamide kinase, EC 2.7.1.156
   Adenosyl cobinamide + ATP => Adenosyl cobinamide phosphate + ADP + H+  (cytosol)
   Genes: cobU [SFxv_2295]

130. Adenosyl cobinamide phosphate guanyltransferase, EC 2.7.7.62
   Adenosyl cobinamide phosphate + GTP + H+ => Adenosine-GDP-cobinamide + Diphosphate  (cytosol)
   Genes: cobU [SFxv_2295]

131. Adenosylcobalamin 5'-phosphate synthase, EC 2.7.8.26
   Adenosine-GDP-cobinamide + N1-(alpha-D-ribosyl)-5,6-dimethylbenzimidazole => Adenosylcobalamin + GMP + H+  (cytosol)
   Genes: cobS [SFxv_2294]

132. Cob(I)alamin adenosyltransferase, EC 2.5.1.17
   ATP + Cob(I)alamin + H+ <=> Adenosylcobalamin + Inorganic triphosphate  (cytosol)
   Genes: btuR [SFxv_1443]

133. Adenosylcobalamin phosphate synthase
   N1-(5-Phospho-alpha-D-ribosyl)-5,6-dimethylbenzimidazole + Adenosine-GDP-cobinamide => Adenosylcobalamin-phosphate + GMP + H+  (cytosol)
   Genes: cobS [SFxv_2294]

134. Adenosylcobalamin phosphate phosphatase
   Adenosylcobalamin-phosphate [cytosol] + H2O [periplasm] => Adenosylcobalamin [cytosol] + Phosphate [periplasm]
   Genes: cobC [SFxv_0710]

135. Chorismate pyruvate lyase, EC 4.1.3.40
   Chorismate => 4-Hydroxybenzoate + Pyruvate  (cytosol)
   Genes: ubiC [SFxv_4542]

136. 6-carboxy-5,6,7,8-tetrahydropterin synthase, EC 4.1.2.50
   2-Amino-4-hydroxy-6-(erythro-1,2,3-trihydroxypropyl)dihydropteridine triphosphate + H2O => Acetaldehyde + 6-carboxy-5,6,7,8-tetrahydropterin + H+ + Inorganic triphosphate  (cytosol)
   Genes: sscR [SFxv_3050]

137. 7-deaza-7-carboxyguanine synthase, EC 4.3.99.3
   6-carboxy-5,6,7,8-tetrahydropterin + H+ => 7-deaza-7-carboxyguanine + Ammonium  (cytosol)

138. 7-cyano-7-carbaguanine synthase, EC 6.3.4.20
   ATP + 7-deaza-7-carboxyguanine + Ammonium => ADP + H2O + H+ + Phosphate + 7-cyano-7-carbaguanine  (cytosol)
   Genes: queC [SFxv_0432]

139. 7-cyano-7-deazaguanine reductase, EC 1.7.1.13
   3 H+ + 2 NADPH + 7-cyano-7-carbaguanine => 2 NADP+ + 7-aminomethyl-7-deazaguanine  (cytosol)
   Genes: queF [SFxv_3079]

140. Cyclic pyranopterin monophosphate synthase, EC 4.1.99.18
   GTP + H2O => Cyclic pyranopterin monophosphate + Diphosphate  (cytosol)
   Genes: moaA [SFxv_0797] and moaC [SFxv_0799]

141. 4-amino-2-methyl-5-phosphomethylpyrimidine synthetase
   5-amino-1-(5-phospho-D-ribosyl)imidazole + H2O + NAD+ => 4-Amino-2-methyl-5-phosphomethylpyrimidine + 2 Formate + 3 H+ + NADH  (cytosol)
   Genes: thiC [SFxv_4433]

142. Phosphomethylpyrimidine kinase, EC 2.7.4.7
   4-Amino-2-methyl-5-phosphomethylpyrimidine + ATP => 2-Methyl-4-amino-5-hydroxymethylpyrimidine diphosphate + ADP  (cytosol)
   Genes: thiD [SFxv_2393]

143. 2-Methyl-4-amino-5-hydroxymethylpyrimidine diphosphatase
   2-Methyl-4-amino-5-hydroxymethylpyrimidine diphosphate + H2O => 4-Amino-2-methyl-5-phosphomethylpyrimidine + H+ + Phosphate  (cytosol)
   Genes: cof [SFxv_0434] or nudJ [SFxv_1314]

144. 3,4-Dihydroxy-2-butanone-4-phosphate synthase, EC 4.1.99.12
   D-Ribulose 5-phosphate => 3,4-dihydroxy-2-butanone 4-phosphate + Formate + H+  (cytosol)
   Genes: ribB [SFxv_3382]

145. Riboflavin synthase, EC 2.5.1.9, 2.5.1.78
   4-(1-D-Ribitylamino)-5-aminouracil + 3,4-dihydroxy-2-butanone 4-phosphate => 6,7-Dimethyl-8-(1-D-ribityl)lumazine + 2 H2O + Phosphate  (cytosol)
   Genes: ribC [SFxv_1898]

146. Riboflavin synthase, EC 2.5.1.9
   2 6,7-Dimethyl-8-(1-D-ribityl)lumazine => 4-(1-D-Ribitylamino)-5-aminouracil + Riboflavin  (cytosol)
   Genes: ribE [SFxv_0392]

147. Flavin reductase, EC 1.5.1.41, 1.5.1.30
   H+ + NADPH + Riboflavin => NADP+ + Reduced riboflavin  (cytosol)
   Genes: fre [SFxv_4273] or (cysI [SFxv_3048] and cysJ [SFxv_3049])

148. Flavin reductase (NAD), EC 1.5.1.41, 1.5.1.36
   H+ + NADH + Riboflavin => NAD+ + Reduced riboflavin  (cytosol)
   Genes: fre [SFxv_4273]

149. Riboflavin kinase, EC 2.7.1.26
   ATP + Riboflavin => ADP + FMN + H+  (cytosol)
   Genes: ribF [SFxv_0023]

150. FMN adenylyltransferase, EC 2.7.7.2
   ATP + FMN + H+ => FAD + Diphosphate  (cytosol)
   Genes: ribF [SFxv_0023]

151. FMN reductase, EC 1.5.1.41, 1.5.1.42, 1.5.1.36, 1.5.1.39, 1.5.1.-
   FMN + H+ + NADH => Reduced FMN + NAD+  (cytosol)
   Genes: ssuE [SFxv_1014] or fre [SFxv_4273]

152. FMN reductase, EC 1.5.1.38, 1.5.1.39, 1.5.1.-
   FMN + H+ + NADPH => Reduced FMN + NADP+  (cytosol)
   Genes: fre [SFxv_4273] or ssuE [SFxv_1014] or (cysI [SFxv_3048] and cysJ [SFxv_3049])

153. Dihydroneopterin triphosphate 2'-epimerase, EC 5.1.99.
   2-Amino-4-hydroxy-6-(erythro-1,2,3-trihydroxypropyl)dihydropteridine triphosphate <=> Dihydromonapterin-triphosphate  (cytosol)
   Genes: folX [SFxv_2624]

154. 2,3-dihydroxybenzoylserine hydrolase
   2,3-dihydroxybenzoylserine + H2O => 2,3-Dihydroxybenzoate + L-Serine  (cytosol)

155. 2,3-dihydro-2,3-dihydroxybenzoate dehydrogenase, EC 1.3.1.28
   2,3-Dihydro-2,3-dihydroxybenzoate + NAD+ <=> 2,3-Dihydroxybenzoate + H+ + NADH  (cytosol)
   Genes: entA [SFxv_0563]

156. 2,3-dihydroxybenzoate adenylate synthase, EC 2.7.7.58
   2,3-Dihydroxybenzoate + ATP + H+ => (2,3-Dihydroxybenzoyl)adenylate + Diphosphate  (cytosol)
   Genes: entE [SFxv_0561]

157. Enterochelin synthase
   3 (2,3-Dihydroxybenzoyl)adenylate + 3 L-seryl-AMP => 6 AMP + Enterochelin + 9 H+  (cytosol)
   Genes: entD [SFxv_0547]

158. (L-seryl)adenylate synthase
   ATP + H+ + L-Serine <=> Diphosphate + L-seryl-AMP  (cytosol)
   Genes: entF [SFxv_0552]

159. Dihydroneopterin triphosphate pyrophosphatase, EC 3.6.1.67
   2-Amino-4-hydroxy-6-(erythro-1,2,3-trihydroxypropyl)dihydropteridine triphosphate + H2O => Dihydroneopterin monophosphate + H+ + Diphosphate  (cytosol)
   Genes: mutT [SFxv_0101] or nudB [SFxv_2099]

160. Dihydroneopterin monophosphate dephosphorylase, EC 3.6.1.-
   Dihydroneopterin monophosphate + H2O => Dihydroneopterin + Phosphate  (cytosol)

161. Dihydroneopterin aldolase reversible, EC 4.1.2.25
   Dihydroneopterin <=> 6-hydroxymethyl dihydropterin + Glycolaldehyde  (cytosol)
   Genes: folB [SFxv_3403]

162. 6-hydroxymethyl-dihydropterin pyrophosphokinase, EC 2.7.6.3
   6-hydroxymethyl dihydropterin + ATP => 6-hydroxymethyl-dihydropterin pyrophosphate + AMP + H+  (cytosol)
   Genes: folK [SFxv_0141]

163. Dihydroneopterin epimerase
   Dihydroneopterin <=> Dihydromonapterin  (cytosol)
   Genes: folB [SFxv_3403]

164. Dihydromonapterin reductase
   Dihydromonapterin + H+ + NADPH => NADP+ + Tetrahydromonapterin  (cytosol)
   Genes: folM [SFxv_1823]

165. 1-Deoxy-D-xylulose kinase, EC 2.7.1
   ATP + 1-deoxy-D-xylulose => ADP + 1-deoxy-D-xylulose 5-phosphate + H+  (cytosol)
   Genes: xylB [SFxv_3932]

166. Erythrose 4-phosphate dehydrogenase, EC 1.2.1.72
   D-Erythrose 4-phosphate + H2O + NAD+ <=> 4-Phospho-D-erythronate + 2 H+ + NADH  (cytosol)
   Genes: epd [SFxv_3191] or gapA [SFxv_1630]

167. Erythronate 4-phosphate (4per) dehydrogenase, EC 1.1.1.290
   4-Phospho-D-erythronate + NAD+ <=> H+ + NADH + 2-Oxo-3-hydroxy-4-phosphobutanoate  (cytosol)
   Genes: pdxB [SFxv_2641]

168. FAD reductase, EC 1.5.1.37, 1.5.1.36, 1.5.1.45
   FAD + H+ + NADH => FADH2 + NAD+  (cytosol)
   Genes: fre [SFxv_4273]

169. FAD reductase, EC 1.5.1.45, 1.5.1.30
   FAD + H+ + NADPH => FADH2 + NADP+  (cytosol)
   Genes: cysI [SFxv_3048] and cysJ [SFxv_3049]

170. GDP diphosphokinase, EC 2.7.6.5
   ATP + GDP => AMP + H+ + Guanosine 3',5'-bis(diphosphate)  (cytosol)
   Genes: relA [SFxv_3068] or spoT [SFxv_4018]

171. Guanosine-3',5'-bis(diphosphate) 3'-diphosphatase, EC 3.1.7.2
   H2O + Guanosine 3',5'-bis(diphosphate) => GDP + Diphosphate  (cytosol)
   Genes: spoT [SFxv_4018]

172. Hydroxyethylthiazole kinase, EC 2.7.1.50
   4-Methyl-5-(2-hydroxyethyl)-thiazole + ATP => 4-Methyl-5-(2-phosphoethyl)-thiazole + ADP + H+  (cytosol)
   Genes: thiM [SFxv_2394]

173. Isochorismate synthase, EC 5.4.4.2
   Chorismate <=> Isochorismate  (cytosol)
   Genes: menF [SFxv_2588]

174. Isochorismatase, EC 3.3.2.1
   H2O + Isochorismate => 2,3-Dihydro-2,3-dihydroxybenzoate + Pyruvate  (cytosol)
   Genes: entB [SFxv_0562]

175. Hydroxymethylpyrimidine kinase (ATP), EC 2.7.1.49
   4-Amino-5-hydroxymethyl-2-methylpyrimidine + ATP => 4-Amino-2-methyl-5-phosphomethylpyrimidine + ADP + H+  (cytosol)
   Genes: thiD [SFxv_2393] or pdxK [SFxv_2722]

176. Lipoyl(octanoyl) transferase
   H+ + Octanoyl-ACP (n-C8:0ACP) => Acyl carrier protein + Octanoate (protein bound)  (cytosol)
   Genes: lipB [SFxv_0718]

177. Malonyl-CoA methyltransferase
   S-Adenosyl-L-methionine + Malonyl CoA => S-Adenosyl-L-homocysteine + Malonyl-CoA methyl ester  (cytosol)
   Genes: bioC [SFxv_0792]

178. 3-Oxo-glutaryl-[ACP] methyl ester synthase
   H+ + Malonyl-[acyl-carrier protein] + Malonyl-CoA methyl ester => CO2 + CoA + 3-Oxo-glutaryl-[acyl-carrier protein] methyl ester  (cytosol)
   Genes: fabH [SFxv_1247]

179. 3-Oxo-glutaryl-[ACP] methyl ester reductase
   H+ + NADPH + 3-Oxo-glutaryl-[acyl-carrier protein] methyl ester => 3-Hydroxyglutaryl-[acyl-carrier protein] methyl ester + NADP+  (cytosol)
   Genes: fabG [SFxv_1249]

180. 3-Oxo-glutaryl-[ACP] methyl ester dehydratase, EC 4.2.1.59
   3-Hydroxyglutaryl-[acyl-carrier protein] methyl ester => Enoylglutaryl-[acyl-carrier protein] methyl ester + H2O  (cytosol)
   Genes: fabZ [SFxv_0180]

181. Enoylglutaryl-[ACP] methyl ester reductase, EC 1.3.1.10
   Enoylglutaryl-[acyl-carrier protein] methyl ester + H+ + NADPH => Glutaryl-[acyl-carrier protein] methyl ester + NADP+  (cytosol)
   Genes: fabI [SFxv_1465]

182. 3-Oxo-pimeloyl-[ACP] methyl ester synthase
   Glutaryl-[acyl-carrier protein] methyl ester + H+ + Malonyl-[acyl-carrier protein] => Acyl carrier protein + CO2 + 3-Oxo-pimeloyl-[acyl-carrier protein] methyl ester  (cytosol)
   Genes: fabB [SFxv_2644]

183. 3-Oxo-pimeloyl-[ACP] methyl ester reductase
   H+ + NADPH + 3-Oxo-pimeloyl-[acyl-carrier protein] methyl ester => 3-Hydroxypimeloyl-[acyl-carrier protein] methyl ester + NADP+  (cytosol)
   Genes: fabG [SFxv_1249]

184. 3-Oxo-pimeloyl-[ACP] methyl ester dehydratase, EC 4.2.1.59
   3-Hydroxypimeloyl-[acyl-carrier protein] methyl ester => Enoylpimeloyl-[acyl-carrier protein] methyl ester + H2O  (cytosol)
   Genes: fabZ [SFxv_0180]

185. Enoylpimeloyl-[ACP] methyl ester reductase, EC 1.3.1.10
   Enoylpimeloyl-[acyl-carrier protein] methyl ester + H+ + NADPH => NADP+ + Pimeloyl-[acyl-carrier protein] methyl ester  (cytosol)
   Genes: fabI [SFxv_1465]

186. Pimeloyl-[ACP] methyl ester esterase, EC 3.1.1.85
   H2O + Pimeloyl-[acyl-carrier protein] methyl ester => Methanol + Pimeloyl-[acyl-carrier protein]  (cytosol)
   Genes: bioH [SFxv_3752]

187. Glutathione hydralase (periplasmic), EC 3.4.19.13
   Reduced glutathione + H2O => Cys Gly + L-Glutamate  (periplasm)
   Genes: ggt [SFxv_3781]

188. GTP cyclohydrolase II (25drapp), EC 3.5.4.25
   GTP + 3 H2O => 2,5-Diamino-6-(ribosylamino)-4-(3H)-pyrimidinone 5'-phosphate + Formate + 2 H+ + Diphosphate  (cytosol)
   Genes: ribA [SFxv_1452]

189. Diaminohydroxyphosphoribosylaminopryrimidine deaminase (25drapp), EC 3.5.4.26
   2,5-Diamino-6-(ribosylamino)-4-(3H)-pyrimidinone 5'-phosphate + H2O + H+ => 5-Amino-6-(5'-phosphoribosylamino)uracil + Ammonium  (cytosol)
   Genes: ribD [SFxv_0391]

190. 5-amino-6-(5-phosphoribosylamino)uracil reductase, EC 1.1.1.193
   5-Amino-6-(5'-phosphoribosylamino)uracil + H+ + NADPH => 5-Amino-6-(5'-phosphoribitylamino)uracil + NADP+  (cytosol)
   Genes: ribD [SFxv_0391]

191. Pyrimidine phosphatase, EC 3.1.3.104, 3.1.3.-
   5-Amino-6-(5'-phosphoribitylamino)uracil + H2O => 4-(1-D-Ribitylamino)-5-aminouracil + Phosphate  (cytosol)

192. GTP diphosphokinase, EC 2.7.6.5
   ATP + GTP => AMP + Guanosine 3'-diphosphate 5'-triphosphate + H+  (cytosol)
   Genes: relA [SFxv_3068]

193. Guanosine 3'-diphosphate 5'-triphosphate 3'-diphosphatase, EC 3.1.7.2
   Guanosine 3'-diphosphate 5'-triphosphate + H2O => GTP + Diphosphate  (cytosol)
   Genes: spoT [SFxv_4018]

194. Guanosine-5'-triphosphate,3'-diphosphate diphosphatase, EC 3.6.1.40, 3.6.1.11
   Guanosine 3'-diphosphate 5'-triphosphate + H2O => H+ + Phosphate + Guanosine 3',5'-bis(diphosphate)  (cytosol)
   Genes: gpp [SFxv_4198]

195. NAD diphosphatase, EC 3.6.1.22, 3.6.1.9
   H2O + NAD+ => AMP + 2 H+ + NMN  (cytosol)
   Genes: nudC [SFxv_4435] or ligA [SFxv_2715]

196. Nicotinamide-nucleotide adenylyltransferase, EC 2.7.7.18, 2.7.7.1
   ATP + H+ + NMN => NAD+ + Diphosphate  (cytosol)
   Genes: nadR [SFxv_4815] or nadD [SFxv_0709]

197. Nicotinamide-nucleotide amidase, EC 3.5.1.42
   H2O + NMN => Ammonium + Nicotinate D-ribonucleotide  (cytosol)

198. Nicotinate-nucleotide dimethylbenzimidazole phosphoribosyltransferase, EC 2.4.2.21
   5,6-Dimethylbenzimidazole + Nicotinate D-ribonucleotide => N1-(5-Phospho-alpha-D-ribosyl)-5,6-dimethylbenzimidazole + H+ + Nicotinate  (cytosol)
   Genes: cobT [SFxv_2293]

199. Alpha-ribazole 5-phosphate phosphatase, EC 3.1.3.73
   N1-(5-Phospho-alpha-D-ribosyl)-5,6-dimethylbenzimidazole + H2O => Phosphate + N1-(alpha-D-ribosyl)-5,6-dimethylbenzimidazole  (cytosol)
   Genes: cobC [SFxv_0710]

200. Nicotinic acid mononucleotide pyrophosphorylase, EC 6.3.4.21
   ATP + H2O + Nicotinate + 5-Phospho-alpha-D-ribose 1-diphosphate => ADP + Nicotinate D-ribonucleotide + Phosphate + Diphosphate  (cytosol)
   Genes: pncB [SFxv_1003]

201. NMN nucleosidase, EC 3.2.2.14
   H2O + NMN => H+ + Nicotinamide + Alpha-D-Ribose 5-phosphate  (cytosol)

202. Nicotinamidase, EC 3.5.1.19
   H2O + Nicotinamide => Nicotinate + Ammonium  (cytosol)
   Genes: pncA [SFxv_1641]

203. 3-methyl-2-oxobutanoate hydroxymethyltransferase, EC 2.1.2.11
   3-Methyl-2-oxobutanoate + H2O + 5,10-Methylenetetrahydrofolate => 2-Dehydropantoate + 5,6,7,8-Tetrahydrofolate  (cytosol)
   Genes: panB [SFxv_0138]

204. 2-dehydropantoate 2-reductase, EC 1.1.1.169
   2-Dehydropantoate + H+ + NADPH => NADP+ + (R)-Pantoate  (cytosol)
   Genes: panE [SFxv_0403] or ilvC [SFxv_4194]

205. NAD kinase, EC 2.7.1.23
   ATP + NAD+ => ADP + H+ + NADP+  (cytosol)
   Genes: nadK [SFxv_2933]

206. NAD nucleosidase, EC 3.5.1.-, 3.2.2.5, 3.2.2.6
   H2O + NAD+ => ADPribose + H+ + Nicotinamide  (cytosol)

207. NADP phosphatase, EC 3.1.3.2, 3.1.3.-, 3.1.3.1
   H2O + NADP+ => NAD+ + Phosphate  (cytosol)

208. NAD synthase (nh3), EC 6.3.5.1, 6.3.1.5
   ATP + Deamino-NAD+ + Ammonium => AMP + H+ + NAD+ + Diphosphate  (cytosol)
   Genes: nadE [SFxv_1676]

209. Quinolinate synthase, EC 2.5.1.72
   Dihydroxyacetone phosphate + Iminoaspartate => 2 H2O + Phosphate + Quinolinate  (cytosol)
   Genes: nadA [SFxv_0610]

210. Nicotinate-nucleotide diphosphorylase (carboxylating), EC 2.4.2.19
   2 H+ + 5-Phospho-alpha-D-ribose 1-diphosphate + Quinolinate => CO2 + Nicotinate D-ribonucleotide + Diphosphate  (cytosol)
   Genes: nadC [SFxv_0112]

211. Tyrosine lyase, EC 4.1.99.19
   S-Adenosyl-L-methionine + NADPH + L-Tyrosine => P-Cresol + 5'-Deoxyadenosine + Dehydroglycine + H+ + L-Methionine + NADP+  (cytosol)
   Genes: thiG [SFxv_4430]

212. Thiamine kinase, EC 2.7.1.89
   ATP + Thiamin => ADP + H+ + Thiamin monophosphate  (cytosol)
   Genes: thiK [SFxv_1263]

213. Nmn hydrolysis, EC 3.1.3.5, 3.1.3.-
   H2O + NMN => Phosphate + N Ribosylnicotinamide  (extracellular space)
   Genes: sscR [SFxv_3050]

214. Biotin sulfoxide reductase
   D-biotin d-sulfoxide + H+ + NADH => Biotin + H2O + NAD+  (cytosol)
   Genes: bisC [SFxv_3909]

215. Ribosylnicotinamide kinase, EC 2.7.1.22
   ATP + N Ribosylnicotinamide => ADP + H+ + NMN  (cytosol)
   Genes: nadR [SFxv_4815]

216. Biotin sulfoxide reductase, EC 1.-.-.-
   D-biotin d-sulfoxide + H+ + NADPH => Biotin + H2O + NADP+  (cytosol)
   Genes: bisC [SFxv_3909]